WNT1: pathway-derived functional interactions
Reactome functional interaction network. Organism: Homo sapiens.

- WNT1 acts on [activation, catalysis, same complex, shared input] DVL1.
- WNT1 acts on [activation, catalysis] CTNNB1.
- WNT1 acts on [activation, same reaction] CSNK1A1.
- WNT1 acts on [activation] AMER1, APC, MAP3K7, TAB1, TAB2.
- WNT1 acts on [catalysis, same complex, shared input] DVL2, DVL3.
- WNT1 acts on and is inhibited (-) by [activation, inhibition, same complex, shared input] FZD1, FZD3.
- WNT1 acts on and is inhibited (-) by [activation, inhibition] NKD1, NKD2.
- WNT1 inhibits (-) and is acted on by [activation, inhibition] CCNC, CDK19, CDK8, CREBBP, EBF1, EP300, FAM120B, HELZ2, MED1, MED10, MED11, MED12, MED13, MED13L, MED14, MED15, MED16, MED17, MED18, MED19, MED20, MED21, MED22, MED23, MED24, MED25, MED26, MED27, MED28, MED29, MED30, MED31, MED4, MED6, MED7, MED8, MED9, NCOA1, NCOA2, NCOA3, PPARG, PPARGC1A, RXRA, THRAP3.
- WNT1 is acted on by [activation] TMED5.
- WNT1 is acted on by [catalysis] CSNK1G2, PORCN.
- WNT1 is acted on by [expression control] CTBP2, CTCF, SUZ12.
- WNT1 is functionally linked, without direction, to [same complex, same reaction, shared input] AXIN1, GSK3B.
- WNT1 is functionally linked, without direction, to [same complex, shared input] FZD10, FZD2, FZD4, FZD5, FZD6, FZD7, FZD8, FZD9, LRP5, RYK, WLS.
- WNT1 is functionally linked, without direction, to [same reaction] CDK4, CSNK2A1, TGFB1, TNF.
- WNT1 is inhibited by (-) [inhibition, same complex, shared input] LRP6.
- WNT1 is inhibited by (-) [inhibition, shared input] DKK1, WNT3A.
- WNT1 is inhibited by (-) [inhibition] CER1, KREMEN2, SFRP1, SFRP2, SFRP4, SOST, WIF1, WNT4, WNT5A, WNT9A.